(19Z)-halichondramide
Homo sapiens, Comparative Toxicogenomics Database, MeSH C495172

(19Z)-halichondramide results in decreased expression of protein:
- CCNA2, CCNB1, CDC25C, CDK1, EIF4EBP1, MTOR, RPS6KB1 (PMID 23147639)

(19Z)-halichondramide results in increased expression of protein:
- GADD45A, TP53 (PMID 23147639)
